AHR-ligand-ARNT

Organism: Mus musculus castaneus
Modifications: 2,3,7,8-tetrachlorodibenzo-p-dioxin on Ahr

Subunits
Aryl hydrocarbon receptor (Ahr, UniProt Q8R4S6). Ligand-activated transcriptional activator. Binds to the XRE promoter region of genes it activates. Activates the expression of multiple phase I and II xenobiotic chemical metabolizing enzyme genes (such as the CYP1A1 gene). Mediates biochemical and toxic effects of halogenated aromatic hydrocarbons. Involved in cell-cycle regulation. Likely to play an important role in the development and maturation of many tissues. Regulates the circadian clock by inhibiting the basal and circadian expression of the core circadian component PER1. Inhibits PER1 by repressing the CLOCK-ARNTL/BMAL1 heterodimer mediated transcriptional activation of PER1 (By similarity). The heterodimer ARNT:AHR binds to core DNA sequence 5'-TGCGTG-3' within the dioxin response element (DRE) of target gene promoters and activates their transcription (By similarity).
Aryl hydrocarbon receptor nuclear translocator (Arnt, UniProt Q921F3). Required for activity of the Ah (dioxin) receptor. This protein is required for the ligand-binding subunit to translocate from the cytosol to the nucleus after ligand binding. The complex then initiates transcription of genes involved in the activation of PAH procarcinogens (By similarity). The heterodimer binds to core DNA sequence 5'-TACGTG-3' within the hypoxia response element (HRE) of target gene promoters and functions as a transcriptional regulator of the adaptive response to hypoxia (PubMed:26245371, PubMed:27782878). The heterodimer ARNT:AHR binds to core DNA sequence 5'-TGCGTG-3' within the dioxin response element (DRE) of target gene promoters and activates their transcription (PubMed:28602820).

Reactions it takes part in
AHR-ligand + Aryl hydrocarbon receptor nuclear translocator => AHR-ligand-ARNT

Regulation
AHR-ligand-ARNT activates (+) Dioxin response element